Transcription factor: SREBF1 (sterol regulatory element binding transcription factor 1)
Species: Homo sapiens
Database: TRRUST v2
Content: regulatory links found by sentence-based text mining and checked by hand

Activated targets (6):
- PCSK9 (proprotein convertase subtilisin/kexin type 9): PMID 17921436
- FAS (Fas cell surface death receptor): PMID 18420801, 12531699, 20173757, 9300785
- NR0B2 (nuclear receptor subfamily 0 group B member 2): PMID 15123650
- SCD5 (stearoyl-CoA desaturase 5): PMID 22510410
- LDLR (low density lipoprotein receptor): PMID 22153697, 12180145
- ACLY (ATP citrate lyase): PMID 10777536

Repressed targets (7):
- LRP1 (LDL receptor related protein 1): PMID 20980003
- CAV1 (caveolin 1): PMID 19808659
- IRS2 (insulin receptor substrate 2): PMID 15881188, 16091421
- PCK1 (phosphoenolpyruvate carboxykinase 1): PMID 14744869
- BCL2L1 (BCL2 like 1): PMID 16091421
- PDX1 (pancreatic and duodenal homeobox 1): PMID 16091421
- APOA5 (apolipoprotein A5): PMID 15317819, 16448983

Targets, direction not stated (14):
- CETP (cholesteryl ester transfer protein): PMID 10393213
- ACACB (acetyl-CoA carboxylase beta): PMID 12764144
- FDPS (farnesyl diphosphate synthase): PMID 8798690
- THRSP (thyroid hormone responsive): PMID 22672904
- AR (androgen receptor): PMID 20071336
- FABP6 (fatty acid binding protein 6): PMID 11684682
- FASN (fatty acid synthase): PMID 10520861, 11790787, 17449569
- LPIN1 (lipin 1): PMID 19553673
- FDFT1 (farnesyl-diphosphate farnesyltransferase 1): PMID 11008488, 11111077
- HMOX1 (heme oxygenase 1): PMID 17452746
- HK2 (hexokinase 2): PMID 14747281
- PPARG (peroxisome proliferator activated receptor gamma): PMID 10409739
- CIC (capicua transcriptional repressor): PMID 17350599
- SCD (stearoyl-CoA desaturase): PMID 11414710
